A biochemical reaction

[Equation]
Cytosine + H2O <=> Uracil + Ammonia

[Compounds]
H2O (C00001, H2O)
Ammonia (C00014, NH3)
Uracil (C00106, C4H4N2O2)
Cytosine (C00380, C4H5N3O)

[Substrate-product pairs]
Uracil / Cytosine (RC00074)

[Pathways]
Pyrimidine metabolism (map00240)
Metabolic pathways (map01100)
Nucleotide metabolism (map01232)

This reaction is cytosine aminohydrolase.
KEGG reaction R00974

[Enzymes]
cytosine deaminase (EC 3.5.4.1)

[Orthologs]
cytosine/creatinine deaminase (codA, K01485): E. coli codA
cytosine/creatinine deaminase (FCY1, K03365): budding yeast FCY1

[Cross-references]
RHEA: 20608
